Relations of Homo sapiens D-ribulose in HumanCyc, through Pathway Commons
The pairs below are inferred automatically from reactions and complexes. Any citations are for those, not for the pair itself.

D-ribulose is used to produce D-ribulose 5-phosphate(2-).